# CYSLTR2
Organism: Homo sapiens
Identifier: Q9NS75
Protein name: Cysteinyl leukotriene receptor 2

Regulation collected from pathway and interaction resources:
DPEP1 complex acts on CYSLTR2 [CellChatDB, CellPhoneDB; PMID 33753496]
DPEP2 complex acts on CYSLTR2 [CellChatDB, CellPhoneDB; PMID 33753496]
DPEP3 complex acts on CYSLTR2 [CellChatDB, CellPhoneDB; PMID 33753496]
GGT1+GGT5 complex acts on CYSLTR2 [CellChatDB, CellPhoneDB; PMID 33753496]
Signalling regulators without a cited paper, each activates CYSLTR2: EDN1, EDNRA [Wang]
Signalling regulators without a cited paper, each acts on CYSLTR2: GGT1, LTC4S [CellPhoneDB]
FOXP3 (Forkhead box protein P3) regulates transcription of CYSLTR2 [HTRIdb; PMID 20554955]
IRF7 (Interferon regulatory factor 7) induces transcription of CYSLTR2 [ExTRI, NTNU.Curated; PMID 22194989]
5280493 acts on CYSLTR2 [Guide2Pharma; PMID 10913337, 11093801]
5280879 acts on CYSLTR2 [Guide2Pharma; PMID 10913337, 11093801]
6435286 acts on CYSLTR2 [Guide2Pharma; PMID 9547367]
Binding partners, no direction known: CYSLTR1 [HINT, Lit-BM-17; PMID 17693579, 21203429]; DLG1 [HINT, IntAct, Lit-BM-17; PMID 21525870, 24550280, 30126976]

Intercellular roles and location: cell surface, extracellular, plasma membrane, plasma membrane transmembrane, receptor, transmembrane